Ubiquitination in cellular processes of cGAS-STING Pathway
The role of cGAS-STING pathway ubiquitination in innate immunity and multiple diseases. Chunyan Deng, et al. Front Immunol. 2025;16(NA). PMC11868049, F1

Ubiquitination in cellular processes of cGAS-STING Pathway. Exogenous dsDNA released from cancer cell, cell death, virus, bacteria and endogenous dsDNA released from mitochondria are easily recognized by intracellular cGAS, which promotes the cGAS-STING-TBK1 signaling pathway and releases IFN I to elicit innate immune response. The ubiquitination of different ubiquitinating enzymes to different sites of cGAS and STING in different organelles is listed in the figure; the ubiquitination of cGAS and STING promotes or inhibits the activation and degradation of cGAS and STING, which affects the innate immune response of the cGAS-STING pathway in cells. However, in the nucleus, TRIM41 and CLR5 also cause ubiquitination of cGAS, which restricts L1 retrotransposition as well as degradation of cGAS via the ubiquitin protease hydrolysis system. Image created with BioRender.com, with permission

Automatic matches of the figure's words to Homo sapiens gene names (unchecked): CGAS, USP21, IRF3, TBK1, TRIM41, SPSB3
